A compound

Properties:
- Formula: C17H19F2N3O3
- Exact mass: 351.1394
- Mol weight: 351.35

The compound described above: Lomefloxacin
KEGG compound C07078

Comment:
- Same as: D02318

Cross-references:
- CAS: 98079-51-7
- PubChem: 9289
- ChEBI: 116278
- J-GLOBAL: J135.046C
